MNXR136878: salicylacetate esterase

Reaction: salicyl alcohol + acetate = acetylsalicylate + H2O
Not balanced or not checked.
Compounds:
- salicyl alcohol (MNXM1855; chebi:16464), C7H8O2, charge 0, SMILES OCC1=C(O)C=CC=C1
- acetate (MNXM26; chebi:30089), C2H3O2, charge -1, SMILES CC(=O)[O-]
- acetylsalicylate (MNXM3526; chebi:13719), C9H7O4, charge -1, SMILES CC(=O)OC1=CC=CC=C1C(=O)[O-]
- H2O (WATER; mnx:WATER), H2O, charge 0, SMILES [H]O[H]

The same reaction in each source database:
- ModelSEED rxn12299 (salicylacetate esterase; RXNIM-6208): H2O + Aspirin = Acetate + Saligenin
